MNXR121867: cysteinylglycine-S-conjugate dipeptidase

Reaction: glycine + an S-alkyl-L-cysteine = an S-substituted L-cysteinylglycine + H2O
Not balanced or not checked.
Compounds:
- glycine (MNXM29; chebi:57305), C2H5NO2, charge 0, SMILES [NH3+]CC(=O)[O-]
- an S-alkyl-L-cysteine (MNXM726956; metacycM:S-Alkyl-L-Cysteines), C3H6NO2S*, charge 0, SMILES [*]SC[C@H]([NH3+])C(=O)[O-]
- an S-substituted L-cysteinylglycine (MNXM726748; chebi:143103), C5H9N2O3S*, charge 0, SMILES [*]SC[C@H]([NH3+])C(=O)NCC(=O)[O-]
- H2O (WATER; mnx:WATER), H2O, charge 0, SMILES [H]O[H]
EC numbers: 3.4.13.23 (cysteinylglycine-S-conjugate dipeptidase)

The same reaction in each source database:
- MetaCyc RXN-6642: an (L-cysteinylglycine)-S-conjugate + H2O => an L-cysteine-S-conjugate + glycine
